Organism: Bos taurus
Type: enzyme
EC: 5.4.99.-
General function: Involved in pseudouridine synthase activity
Specific function: Pseudouridylate synthase that catalyzes pseudouridylation of RNAs. Acts as a regulator of protein synthesis in embryonic stem cells by mediating pseudouridylation of RNA fragments derived from tRNAs (tRFs): pseudouridylated tRFs inhibit translation by targeting the translation initiation complex. Also catalyzes pseudouridylation of mRNAs: mediates pseudouridylation of mRNAs with the consensus sequence 5'-UGUAG-3'. In addition to mRNAs and tRNAs, binds other types of RNAs, such as snRNAs, Y RNAs and vault RNAs, suggesting that it can catalyze pseudouridylation of many RNA types.

Associated metabolites
Uridine; Pseudouridine

Protein: Pseudouridylate synthase 7 homolog (gene PUS7, UniProt Q08DI8, BMDBP00581)